Relations of Homo sapiens ZNF792 in Comparative Toxicogenomics Database, through Pathway Commons

ZNF792 is affected by 2-palmitoylglycerol [PMID 37199045]; 5-aza-2'-deoxycytidine [PMID 23300844]; Licochalcone B [PMID 33647349]; N(alpha)-methyl-L-tryptophan [PMID 31054353]; benzo[a]pyrene [PMID 27901495]; cisplatin [PMID 23300844, 27392435]; copper(II) sulfate [PMID 19549813]; cyclosporin A [PMID 25562108, 27989131]; doxorubicin [PMID 29803840]; methylmercury chloride [PMID 28001369]; microcystin RR [PMID 19111056]; ozone [PMID 35430440]; temozolomide [PMID 31758290]; thapsigargin [PMID 29453283]; tunicamycin [PMID 29453283]; urethane [PMID 28818685]; valproic acid [PMID 28001369].